Data on one enzyme class from the literature (BRENDA)
Reaction: 2-amino-3,7-dideoxy-D-threo-hept-6-ulosonate + H2O + NAD+ = 3-dehydroquinate + NH3 + NADH + H+

Natural substrates and products:
- 2-amino-3,7-dideoxy-D-threo-hept-6-ulosonate + H2O + NAD+ -> 3,7-dideoxy-D-threo-hepto-2,6-diulosonic acid + NH3 + NADH + H+; Streptomyces griseus, Stigmatella aurantiaca, Streptomyces scabiei, Frankia casuarinae, Streptomyces griseus NBRC 13350, Streptomyces scabiei 87.22 [Zhi 2014]
- 3,7-dideoxy-D-threo-hepto-2,6-diulosonic acid + H2O + NAD+ -> 3-dehydroquinate + NH3 + NADH + H+; Streptomyces griseus, Stigmatella aurantiaca, Streptomyces scabiei, Frankia casuarinae, Streptomyces griseus NBRC 13350, Streptomyces scabiei 87.22 [Zhi 2014]

Substrates and products:
- 2-amino-3,7-dideoxy-D-threo-hept-6-ulosonate + H2O + NAD+ -> 3-dehydroquinate + NH3 + NADH + H+; Methanocaldococcus jannaschii, Methanocaldococcus jannaschii DSM 2661 [Morar 2007]
- 2-amino-3,7-dideoxy-D-threo-hept-6-ulosonate + H2O + NAD+ -> 3-dehydroquinate + NH3 + NADH + H+ (2-amino-3,7-dideoxy-D-threo-hept-6-ulosonate undergoes a NAD+-dependent oxidative deamination to produce 3,7-dideoxy-D-threo-hept-2,6-diulosonic acid which cyclizes to 3-dehydroquinate); Methanocaldococcus jannaschii, Methanocaldococcus jannaschii DSM 2661 [White 2004]

Cofactors:
- NAD+; Streptomyces griseus, Stigmatella aurantiaca, Streptomyces scabiei, Frankia casuarinae [Zhi 2014]

Cloning:
- expressed in Escherichia coli BL21-CodonPlus (DE3)-RIL cells; Methanocaldococcus jannaschii [White 2004]

Purification:
- heat precipitation and Sephadex G-25 gel filtration; Methanocaldococcus jannaschii [White 2004]

Enzyme: EC 1.4.1.24: 3-dehydroquinate synthase II.
Class: Oxidoreductases > Acting on the CH-NH2 group of donors > With NAD+ or NADP+ as acceptor
Synonyms: aroB', aroB2, dehydroquinate synthase II, DHQ synthase, DHQ synthase II, DHQS, MJ1249, MJ1249 protein, type II 3-dehydroquinate synthase
BRENDA pathways: chorismate metabolism
KEGG pathways: Biosynthesis of secondary metabolites; Phenylalanine, tyrosine and tryptophan biosynthesis
MetaCyc pathways: 3-dehydroquinate biosynthesis II (archaea)
Protein:
- Frankia casuarinae, Stigmatella aurantiaca, Streptomyces griseus, Streptomyces griseus NBRC 13350, Streptomyces scabiei, Streptomyces scabiei 87.22 [Zhi 2014]
- MJ1249.1 (P81230); Methanocaldococcus jannaschii, Methanocaldococcus jannaschii DSM 2661 [White 2004, Morar 2007]
Names used:
- aroB2; Streptomyces griseus, Stigmatella aurantiaca, Streptomyces scabiei, Frankia casuarinae [Zhi 2014]
- dehydroquinate synthase II; Methanocaldococcus jannaschii [Morar 2007]
- DHQ synthase; Streptomyces griseus, Stigmatella aurantiaca, Streptomyces scabiei, Frankia casuarinae [Zhi 2014]
- DHQS; Streptomyces griseus, Stigmatella aurantiaca, Streptomyces scabiei, Frankia casuarinae [Zhi 2014]
- MJ1249; Methanocaldococcus jannaschii [Morar 2007]
- MJ1249 protein; Methanocaldococcus jannaschii [White 2004]
- type II 3-dehydroquinate synthase; Streptomyces griseus, Stigmatella aurantiaca, Streptomyces scabiei, Frankia casuarinae [Zhi 2014]

References:
[White 2004] White, R.H. L-Aspartate semialdehyde and a 6-deoxy-5-ketohexose 1-phosphate are the precursors to the aromatic amino acids in Methanocaldococcus jannaschii (2004), Biochemistry, 43, 7618-7627.
[Morar 2007] Morar, M.; White, R.H.; Ealick, S.E. Structure of 2-amino-3,7-dideoxy-D-threo-hept-6-ulosonic acid synthase, a catalyst in the archaeal pathway for the biosynthesis of aromatic amino acids (2007), Biochemistry, 46, 10562-10571.
[Zhi 2014] Zhi, X.Y.; Yao, J.C.; Li, H.W.; Huang, Y.; Li, W.J. Genome-wide identification, domain architectures and phylogenetic analysis provide new insights into the early evolution of shikimate pathway in prokaryotes (2014), Mol. Phylogenet. Evol., 75, 154-164 .